Modulatory Effect of Chlorogenic Acid and Coffee Extracts on Wnt/Beta-Catenin Pathway in Colorectal Cancer Cells
Modulatory Effect of Chlorogenic Acid and Coffee Extracts on Wnt/β-Catenin Pathway in Colorectal Cancer Cells. Hernán Villota, et al. Nutrients. 2022 Nov;14(22):4880. PMC9693551, F1

Mechanism of modulation of the Wnt/β-catenin pathway by coffee polyphenols. (a) Normal OFF state. The β-catenin degradation complex regulates the levels of β-catenin and controls its transcriptional activator activity (b) The normal ON state. The β-catenin degradation complex doesn’t work, β-catenin levels increase, and translocation to the nucleus possibility its transcriptional activity. The possible mechanism of modulation associated with coffee polyphenols; CGA (Chrologenic acid), TC (Toasted coffee), and GC (Gree coffee) decrease the levels of β-catenin in the cytoplasm and nucleus, possibly through a β-catenin degradation mediation and nuclear translocation inhibition. Figure adapted from [].

Automatic matches of the figure's words to Homo sapiens gene names (unchecked): GSK3B, CTNNB1, APC, CGA, GC, CCND1, EGFR, CD44, LGR5
